Pathway figure: An example of an AraCyc pathway
Paper: MetaCyc and AraCyc. Metabolic Pathway Databases for Plant Research. Peifen Zhang, et al. Plant Physiol. 2005 May;138(1):27-37. PMC1104157, F1

Caption: An example of an AraCyc pathway. A pathway evidence, which could be either computational (indicated by a computer icon) or experimental (indicated by a flask icon), provides assertion of the existence of the pathway in Arabidopsis. Similarly, evidence attached to an enzyme provides assertion of its catalytic activity involved in a specific reaction. Each piece of evidence is associated with a citation from where the source of the evidence can be found. Reactions without any Arabidopsis genes or enzymes assigned are called pathway holes. Pathways can be zoomed to show various levels of details. Compounds, reactions, enzymes, and genes on a pathway page are clickable for more information.
